Glycogen biosynthesis in Desulfitobacterium hafniense (strain Y51)

Class: Glycan biosynthesis

Member: 1,4-alpha-glucan branching enzyme GlgB, gene glgB (DSY2040), UniProt Q24VW3, EC 2.4.1.18
  Transfers a segment of a (1->4)-alpha-D-glucan chain to a primary hydroxy group in a similar glucan chain.
  Evidence for the pathway: by sequence model
Member: Glucose-1-phosphate adenylyltransferase, gene glgC (DSY2038), UniProt Q24VW5, EC 2.7.7.27
  alpha-D-glucose 1-phosphate + ATP + H(+) = ADP-alpha-D-glucose + diphosphate [RHEA:12120]
  Evidence for the pathway: by sequence model
